Endothelial cells in vascular calcification
Role of endothelial cells in vascular calcification. Han Jiang, et al. Front Cardiovasc Med. 2022;9:895005. PMC9343736, F3

Contribution of endothelial-to-mesenchymal transition to vascular calcification. Endothelial cells (ECs) undergoing endothelial-to-mesenchymal transition (EndMT) are more likely to participate in vascular calcification (VC). TGF-β and bone morphogenetic protein (BMP) act on a tetrameric receptor complex to induce Smad-dependent signaling and regulate VC. TGF-β induces TGFBRII to activate TGFBRI. Type I receptors recruit and activate downstream Smad2/3/4 and Smad protein complexes to gather in the nucleus and act as transcriptional factors, thereby promoting VC. Inflammation stimulates decreased FGFR1 expression levels in EC. Interrupted fibroblast growth factor (FGF) signal transduction increases TGFBRI expression, loses the effective inhibition of TGF-β cascade reaction, and initiates EndMT. BMP transmits osteogenic signals by binding to activin receptor-like kinase (ALK)1/2/3/6 and phosphorylating Smad1/5/8. Smad1/5/8 and Smad4 form a quaternary complex isomer complex and translocate to the nucleus to promote osteogenic gene Runx2/Cbfa1 expression. The inflammatory factors, TNF-α and IL-1β, downregulate BMPR2 in aortic ECs, rendering ECs sensitive to osteogenic differentiation promoted by BMP9. TNF-α and IL-1β also promote EndMT by reducing JNK signal transduction. The calcification inhibitor matrix Gla protein (MGP) suppressed the effect of BMP2/4. Increased BMP4 expression also induces MGP expression; therefore, this negative feedback inhibits BMP2 and 4 osteogenesis. MGP deletion promotes EndMT. SOX2 is closely related to the osteogenic differentiation of ECs. BMP enhances SOX2 expression induced by Notch signaling, and SOX2 amplifies the osteogenic effect of the BMP4 signaling pathway.

Candidate Homo sapiens genes, from OCR of the figure and alias matching: IL18, SMAD2, SMAD3, BMP2, RUNX2, BMP4, SMAD4, BMP6, SOX2, BMP7, MGP
Candidate Mus musculus genes, from OCR of the figure and alias matching: vc, Il18, Smad2, Smad3, Bmp2, Runx2, Bmp4, Smad4, Bmp6, Sox2, Bmp7, Mgp
